CUX2
Type: protein
Organism: Homo sapiens
Identifier: O14529
Protein name: Homeobox protein cut-like 2

Targets:
- CUX2 up-regulates DNA_repair (phenotype) (indirect). PMID 26221032
- CUX2 up-regulates the activity of OGG1 by binding. PMID 26221032